# KRTAP type 12
Organism: Homo sapiens
Source: UniProt family, family

Members (4):
- KRTAP12-1, KRTAP12-2, KRTAP12-3, KRTAP12-4